alpha-Sanshool
KEGG compound C17091

## Properties
Formula: C16H25NO
Exact mass: 247.1936
Mol weight: 247.3758

## Classification
Phytochemical compounds > Amino acid related compounds > Others > Amides

## Cross-references
CAS: 504-97-2
PubChem: 96023566
ChEBI: 173761 80920
NIKKAJI: J674.640C
